Organism: Homo sapiens
Source: CollecTRI2
Regulator class: candidate transcription cofactor
Content: signed links from curated resources and from text mining of abstracts (ExTRI2); counts in brackets are statements of an increase or a decrease

Repressed targets (4):
- MAOA (monoamine oxidase A): ExTRI2 (1 up, 5 down); PMID 16829576, 16728402, 37140023, 33815093, 21654740, 29163009, 32426368
- CCND1 (cyclin D1): ExTRI2 (2 up, 1 down); PMID 31173217
- THBS1 (thrombospondin 1): ExTRI2; PMID 20876797
- MAOB (monoamine oxidase B): TRRUST, SIGNOR (0 up, 4 down); PMID 20980443

Regulator: CDCA7L (cell division cycle associated 7 like)
